Organism: Bos taurus (Bovine)

Member: Galactose-3-O-sulfotransferase 3, gene GAL3ST3, UniProt Q0VCH4, EC 2.8.2.-
  Location: Golgi apparatus, Golgi stack membrane; Single-pass type II membrane protein
  Function: Catalyzes the transfer of a sulfate group from 3'-phosphoadenylyl sulfate (PAPS) to the C-3 hydroxyl group of terminal non-reducing beta-1,4-linked galactose residues in both N-glycans and O-glycans. It acts efficiently on type 2 chains (Gal-beta-1,4-GlcNAc-R) found in N-glycans and core 2-branched O-glycans (Gal-beta-1,4-GlcNAc-beta-1,6(Gal-beta-1,3)GalNAc-R). In contrast, it shows poor activity on type 1 chains (Gal-beta-1,3-GlcNAc-R) and intermediate activity on core 1 structures (Gal-beta-1,3-GalNAc-R). Participates in the glycoconjugates sulfation namely the 3'-sulfated Lewis X epitope (Gal-beta-1,4(Fuc-alpha-1,3)GlcNAc), by sulfating N-acetyllactosamine (Gal-beta-1,4-GlcNAc) at the 3' position; then the resulting modification is fucosylated by FUT5.
  Evidence for the pathway: by similarity
Member: Galactose-3-O-sulfotransferase 4, gene GAL3ST4, UniProt Q5E9W5, EC 2.8.2.-
  Location: Golgi apparatus, Golgi stack membrane; Single-pass type II membrane protein
  Function: Catalyzes the transfer of a sulfate group from 3'-phosphoadenylyl sulfate (PAPS) to the C-3 hydroxyl group of terminal non-reducing beta-1,3-linked galactose residues, exclusively in O-linked glycoproteins. Participates in galactose sulfation and acts on core 1 (Gal-beta-1,3-GalNAc-R) structures. In vitro, also recognizes Gal-beta-1,3 (GlcNAc-beta-1,6)GalNAc-R, asialofetuin and Gal-beta-1,3(6-O-sulfo)GalNAc-R structures as good substrates.
  Evidence for the pathway: by similarity

Pathway: carbohydrate sulfation (protein modification) in Bos taurus (Bovine).
